Organism: Xanthomonas campestris pv. campestris (strain ATCC 33913 / DSM 3586 / NCPPB 528 / LMG 568 / P 25)

Sub-pathway: AMP from IMP
Step 1 of 2: Adenylosuccinate synthetase, gene purA (XCC1053), UniProt Q8PBR6, EC 6.3.4.4
  IMP + L-aspartate + GTP = N(6)-(1,2-dicarboxyethyl)-AMP + GDP + phosphate + 2 H(+) [RHEA:15753]
  Cofactors: Mg(2+)
  Location: Cytoplasm
  Evidence for the pathway: by sequence model

Pathway: AMP biosynthesis via de novo pathway (purine metabolism) in Xanthomonas campestris pv. campestris (strain ATCC 33913 / DSM 3586 / NCPPB 528 / LMG 568 / P 25).
